MNXR170110: reaction in the MetaNetX namespace

Reaction: (5S,15S)-dihydroperoxy-(6E,8Z,11Z,13E)-eicosatetraenoate = (5S)-hydroperoxy-(6E,8Z,11Z,14Z)-eicosatetraenoate + O2
Mass and charge balanced.
Compounds:
- (5S,15S)-dihydroperoxy-(6E,8Z,11Z,13E)-eicosatetraenoate (MNXM38417; chebi:137543), C20H31O6, charge -1, SMILES CCCCC[C@@H](/C=C/C=C\C/C=C\C=C\[C@H](CCCC(=O)[O-])OO)OO
- (5S)-hydroperoxy-(6E,8Z,11Z,14Z)-eicosatetraenoate (MNXM730648; chebi:57450), C20H31O4, charge -1, SMILES CCCCC/C=C\C/C=C\C/C=C\C=C\[C@H](CCCC(=O)[O-])OO
- O2 (MNXM735438; chebi:15379), O2, charge 0, SMILES O=O

The same reaction in each source database:
- Rhea 53652: (5S)-hydroperoxy-(6E,8Z,11Z,14Z)-eicosatetraenoate + O2 = (5S,15S)-dihydroperoxy-(6E,8Z,11Z,13E)-eicosatetraenoate
